Relationship between iron metabolism disorder and diabetes and its complications
The role of metal ion metabolism in the pathogenesis of diabetes and associated complications. Siyuan Liu, et al. Front Endocrinol (Lausanne). 2025;16(NA). PMC12003104, F2

Relationship between iron metabolism disorder and diabetes and its complications. Plasma iron and ferritin levels increase in T2DM patients. Iron accumulates in liver cells and leads to insulin resistance and reduced secretion through oxidative stress pathways. In addition, free iron can induce iron death of beta cells by activating the ASK1/P-P38/CHOP signaling pathway. Besides, an iron influx in the retina, through the Fenton/Haber-Weiss reaction, causes the generation of a series of hydroxyl radicals, aggravates oxidative stress, propagates lipid peroxidation, and damages neurons, retinal endothelial cells (REC) and retinal pigment epithelium (RPEC), which may catalyze the induction of ferroptosis, and lead to diabetic retinopathy (DR). Renal damage in patients with diabetes nephropathy leads to abnormal iron metabolism, including decreased absorption, increased release and decreased utilization of iron, which aggravates iron deficiency and leads to anemia

Automatic matches of the figure's words to Homo sapiens gene names (unchecked): CCS, CP, ATP7A, ATOX1, ATP7B
